Regulator: ELANE
Type: protein
Organism: Homo sapiens
Identifier: P08246
Protein name: Neutrophil elastase

Targets:
ELANE up-regulates the activity of AGT by cleavage at Phe41. PMID 11747312
ELANE up-regulates the activity of F2R by cleavage at Ala36. PMID 10978167
ELANE up-regulates the activity of F5 by cleavage at Ile847, Ile1512. PMID 9242537
ELANE down-regulates the activity of F2R by cleavage at Ala86, Val72. PMID 10978167
ELANE down-regulates the activity of F2RL1 by cleavage at Val48, Val42, Thr74, Val76, Val58, Val53. PMID 10978167
ELANE down-regulates the activity of F5 by cleavage at Ile536, Thr1795, Ala369. PMID 9242537
ELANE down-regulates the activity of SERPIND1 by cleavage at Val458. PMID 2318847